Hcrt (MGI:MGI:1202306)
Organism: Mus musculus
Type: Gene Ontology causal activity model

Other statements:
- Hcrt (located in perinuclear region of cytoplasm (part of small intestine epithelium; part of endocrine cell)) [direct assay: PMID 11748295]